# RINT1
Organism: Homo sapiens

Complexes listed under this subunit:
1. NRZ complex: NBAS, ZW10, RINT1 [ComplexPortal, SIGNOR; PMID 25364732, 14755292, 15029241, 20462495]